Pyruvate fermentation to lactate in Clostridium perfringens (strain 13 / Type A)

Class: Fermentation

Sub-pathway: (S)-lactate from pyruvate
Step 1 of 1: L-lactate dehydrogenase, gene ldh (CPE0103), UniProt Q8XP62, EC 1.1.1.27
  (S)-lactate + NAD(+) = pyruvate + NADH + H(+) [RHEA:23444]
  Regulation: Allosterically activated by fructose 1,6-bisphosphate (FBP).
  Location: Cytoplasm
  Evidence for the pathway: by sequence model
